CRAT (Homo sapiens): relations recorded in Comparative Toxicogenomics Database

CRAT is affected by 1,4-benzoquinone [PMID 32478940]; 2,3,7,8-tetrachlorodibenzodioxine [PMID 19770486, 21215274, 21998131, 26290441, 28922406]; 4,4'-sulfonyldiphenol [PMID 34186270]; Bisphenol B [PMID 34186270]; Selenium [PMID 19244175]; aristolochic acid A [PMID 33212167]; atrazine [PMID 22378314]; benzo[a]pyrene [PMID 22228805, 32234424, 32417428]; bisphenol F [PMID 34186270]; carmustine [PMID 15980968]; cobalt dichloride [PMID 19376846]; copper(II) sulfate [PMID 19549813]; cyclosporin A [PMID 19770486, 20106945]; diazinon [PMID 22964155]; glycidyl methacrylate [PMID 36641056]; isotretinoin [PMID 20436886]; ivermectin [PMID 32959892]; nickel atom [PMID 24768652]; perfluorooctanoic acid [PMID 17681415, 23626681, 23978341, 25868421, 26879310, 28511854 and 3 more]; potassium dichromate [PMID 23718831]; tert-butyl hydroperoxide [PMID 15336504]; thapsigargin [PMID 22378314]; tunicamycin [PMID 22378314]; valproic acid [PMID 17292431, 25979313, 29154799].